# CD79A (CD79a molecule)

Organism: Homo sapiens
Source: PhosphoSitePlus regulatory sites

Modified sites with a known effect (2):
- Y210 phosphorylation: SRGLQGTyQDVGSLN | function: molecular association, regulation | protein binding: NCK1 (induced) | note: Akt activation | PMID 23913047
- K225 ubiquitylation: IGDVQLEkP______ | function: intracellular localization | note: in cytoplasm | PMID 32127472

Protein type: Immunoglobulin superfamily; Membrane protein, integral
UniProt: P11912
